LMWH-DOCA conjugate
Mus musculus, Comparative Toxicogenomics Database, MeSH C521279

Effects on cell and tissue processes:
- LMWH-DOCA conjugate results in increased micronucleus organization, in Bone Marrow (PMID 25900269)
